Relations of Homo sapiens CIC in PhosphoSitePlus, through Pathway Commons

CIC has its phosphorylation controlled by MAPK1 [PMID 15302935, 18452278, 19690332, 20071362, 20363803, 20736484 and 16 more]; MAPK3 [PMID 15302935, 18452278, 19690332, 20071362, 20363803, 20736484 and 16 more]; RPS6KA1 [PMID 18452278, 18669648, 20068231, 20363803, 20736484, 21087211 and 21 more]; RPS6KA3 [PMID 18669648, 20068231, 20363803, 21087211, 21712546, 21983960 and 19 more].